Organism: Rhizobiales
Source: RegPrecise 3
Regulator type: Transcription factor
Regulation mode: repressor
Genomes: Rhizobium sp. NGR234 (6 genes); Rhizobium leguminosarum bv. viciae 3841 (5 genes); Rhizobium etli CFN 42 (5 genes)
Most common sites: GATTTGTAACGTTTTAAATT, AATTTAAAACGTTACAAATC, GATTTAAAACGTTTGCATCA, GAATGGAAACGTTTTAAATT, GATTTATAACGTTTTAAATT, AATTTAAAACGTTATAAATC

Regulated gene orthologs, most conserved first:
- RL4252 (sugar ABC transporter, substrate-binding component): 3 of 3 genomes (NGR_c33060, RL4252, RHE_CH03709)
- RL4251 (sugar ABC transporter, permease protein): 3 of 3 genomes (NGR_c33070, RL4251, RHE_CH03708)
- RL4250 (sugar ABC transporter, permease protein): 3 of 3 genomes (NGR_c33080, RL4250, RHE_CH03707)
- RL4249 (sugar ABC transporter, ATP-binding protein): 3 of 3 genomes (NGR_c33090, RL4249, RHE_CH03706)
- RL4253 (Transcriptional regulator, LacI family): 3 of 3 genomes (NGR_c33050, RL4253, RHE_CH03710)
- COG2303 (Choline dehydrogenase and related flavoproteins): 1 of 3 genomes (NGR_c33110)

Regulog: RL4253 - Rhizobiales
Biological process: Sugar utilization
Regulator family: LacI
